Reaction: 17-O-acetylnorajmaline + H2O = 2 H(+) + acetate + Norajmaline
Mass and charge balanced.

The same reaction in each source database:
- KEGG: 17-O-Acetylnorajmaline + H2O <=> Norajmaline + Acetate

Names: 17-O-acetylnorajmaline O-acetylhydrolase; acetylajmaline esterase
EC numbers: 3.1.1.80 (acetylajmaline esterase)
Source identifiers: KEGG R05880
MetaNetX MNXR149404
